Nimodipine
Sus scrofa, Comparative Toxicogenomics Database, MeSH D009553

Effects on cell and tissue processes:
- Nimodipine inhibits the reaction [PLA2G1B protein results in increased apoptotic process], in Brain, Neurons, Cells, Cultured (PMID 23370290)
